# Homogentisate + Oxygen + NADPH <=> Gentisate aldehyde + CO2 + NADP+ + H+ + H2O
KEGG reaction R02518

## Equation
Homogentisate + Oxygen + NADPH <=> Gentisate aldehyde + CO2 + NADP+ + H+ + H2O

## Compounds
H2O (C00001, H2O)
NADPH (C00005, C21H30N7O17P3)
NADP+ (C00006, C21H29N7O17P3)
Oxygen (C00007, O2)
CO2 (C00011, CO2)
H+ (C00080, H)
Homogentisate (C00544, C8H8O4)
Gentisate aldehyde (C05585, C7H6O3)

## Pathways
Tyrosine metabolism (map00350)
Metabolic pathways (map01100)
Microbial metabolism in diverse environments (map01120)

## Enzymes
(EC 4.1.1.-)

## Comment
gentisate aldehyde synthase
incomplete reaction
see R02520
